MNXR136142: teichuronic acid (n=45), unlinked, GalNAc-GlcA repeated

Reaction: 45 UDP-N-acetyl-alpha-D-galactosamine + 45 UDP-alpha-D-glucuronate = 45 UDP + 45 UMP + teichuronic acid (GlcA+GalNac, 45 repeating unit)
Not balanced or not checked.

The same reaction in each source database:
- ModelSEED rxn09996 (teichuronic acid (n=45), unlinked, GalNAc-GlcA repeated; TEICH45): 45 UDPglucuronate + 45 UDP-N-acetyl-D-galactosamine = 45 UDP + 45 UMP + teichuronic acid (GlcA+GalNac, 45 repeating unit)
